Sco-GEM: Alanine and Aspartate Metabolism
Organism: Streptomyces coelicolor A3(2)
7 reactions and 8 genes.
The model file names no subsystems; reactions are grouped by the subsystem or pathway that their identifiers have in BiGG, VMH, KEGG or MetaCyc, so a group may be only a fragment of its pathway.

1. alanine racemase, EC 5.1.1.1
   L-Alanine <-> D-Alanine  (cytoplasm)
   Genes: alr [SCO4745]

2. L-alanine transaminase, EC 2.6.1.2
   2-Oxoglutarate + L-Alanine <-> L-Glutamate + Pyruvate  (cytoplasm)
   Genes: 2SCK36.07c [SCO4984] or SC2H4.04c [SCO6222]

3. aspartate transaminase, EC 2.6.1.1
   2-Oxoglutarate + L-Aspartate <-> L-Glutamate + Oxaloacetate  (cytoplasm)
   Genes: SCO4645 or SCH10.36 [SCO3658]

4. L-asparaginase, EC 3.5.1.38
   L-Asparagine + H2O -> L-Aspartate + Ammonium  (cytoplasm)

5. asparagine synthase (glutamine-hydrolysing), EC 6.3.5.4
   L-Aspartate + ATP + L-Glutamine + H2O -> AMP + L-Asparagine + L-Glutamate + H+ + Diphosphate  (cytoplasm)
   Genes: SCF62.12 [SCO0386]

6. L-aspartate oxidase, EC 1.4.3.16
   L-Aspartate + H2O + O2 -> Hydrogen peroxide + Ammonium + Oxaloacetate  (cytoplasm)
   Genes: SCO3382

7. aspartate ammonia-lyase, EC 4.3.1.1
   L-Aspartate <-> Fumarate + Ammonium  (cytoplasm)
   Genes: fumC [SCO5042]

Genes: alr, 2SCK36.07c, SC2H4.04c, SCF62.12, SCO3382, fumC, SCO4645, SCH10.36